# probable aldolase 4-hydroxy-2-oxoglutarate aldolase; 2-keto-3-deoxy-6-phosphogluconate aldolase (PA3131); also called edaB

Organism: Pseudomonas aeruginosa PAO1
Location: Cytoplasmic
General function: metabolic process
Specific function: catalytic activity, lyase activity

## Reactions
fructose 1,6-bisphosphate <=> glycerone phosphate + D-glyceraldehyde 3-phosphate

## Gene Ontology
Function: catalytic activity; lyase activity
Process: metabolic process